CmaA-L-allo-isoleucine (cpd36640) in ModelSEED biochemistry

formula C20H38N4O9PR2S, charge 1; SMILES *[NH2+][C@@H](COP(=O)([O-])OCC(C)(C)[C@@H](O)C(=O)NCCC(=O)NCCSC(=O)[C@@H]([NH3+])[C@H](C)CC)C(*)=O

Synonyms: L-allo-isoleucyl-[CmaA peptidyl-carrier protein]; O-(S-L-alloisoleucylpantetheine-4'-phosphoryl)serine residue

MetaCyc CmaA-L-allo-isoleucine; ChEBI 85339

Formed in:
- ATP + ACP + (+)-threo-2-amino-3-methylpentanoate <=> PPi + AMP + CmaA-L-allo-isoleucine (rxn44314, EC 6.2.1.46)
Consumed in:
- CmaA-L-allo-isoleucine <=> CmaD-L-allo-isoleucine (rxn41779, EC 2.3.2.28)